Reaction: beta-D-GlcNAc-(1->4)-Mur2Ac(oyl-L-Ala-gamma-D-Glu-L-Lys-D-Ala-D-Ala)-diphospho-ditrans,octacis-undecaprenol:L-glutamine amidoligase (ADP-forming)
KEGG reaction R05030

Equation
ATP + Undecaprenyl-diphospho-N-acetylmuramoyl-(N-acetylglucosamine)-L-alanyl-gamma-D-glutamyl-L-lysyl-D-alanyl-D-alanine + Ammonia <=> ADP + Orthophosphate + Undecaprenyl-diphospho-N-acetylmuramoyl-(N-acetylglucosamine)-L-alanyl-D-isoglutaminyl-L-lysyl-D-alanyl-D-alanine

Compounds
  ATP (C00002, C10H16N5O13P3)
  ADP (C00008, C10H15N5O10P2)
  Orthophosphate (C00009, H3PO4)
  Ammonia (C00014, NH3)
  Undecaprenyl-diphospho-N-acetylmuramoyl-(N-acetylglucosamine)-L-alanyl-gamma-D-glutamyl-L-lysyl-D-alanyl-D-alanine (C05893, C94H156N8O26P2)
  Undecaprenyl-diphospho-N-acetylmuramoyl-(N-acetylglucosamine)-L-alanyl-D-isoglutaminyl-L-lysyl-D-alanyl-D-alanine (C05894, C94H157N9O25P2)

Substrate-product pairs
  ATP / ADP (RC00002)
  Undecaprenyl-diphospho-N-acetylmuramoyl-(N-acetylglucosamine)-L-alanyl-gamma-D-glutamyl-L-lysyl-D-alanyl-D-alanine / Undecaprenyl-diphospho-N-acetylmuramoyl-(N-acetylglucosamine)-L-alanyl-D-isoglutaminyl-L-lysyl-D-alanyl-D-alanine (RC00358)

Pathways
  Peptidoglycan biosynthesis (map00550)
  Metabolic pathways (map01100)

Enzymes
  lipid II isoglutaminyl synthase (glutamine-hydrolysing) (EC 6.3.5.13)

Orthologs
  lipid II isoglutaminyl synthase (glutamine-hydrolysing) (gatD, K07009)
  lipid II isoglutaminyl synthase (glutamine-hydrolysing) (murT, K23393)

Comment
  multi-step reaction (see R00256+R12330+R12331)
